Organism: Homo sapiens
Source: PanglaoDB, cell type

Members (88):
ADAMTS4, ANLN, ARRDC2, ARSG, ASPA, BACE1, BCAS1, CLDN11, CLDN14, CNTF, CREB5, DBNDD2, DDC, DPY19L1, DUSP15, EFNB3, ELOVL7, EML1, ENPP2, ENPP6, EPHB1, ERMN, FA2H, FASN, FGFR2, GALC, GAMT, GJB1, GJC2, GJC3, GPR37, GPR62, HAPLN2, HDAC11, HEPACAM, IL33, ITGB4, ITPR2, KIF13B, KIF6, KLHL2, KLK6, MAG, MBP, MCAM, MOG, MYO1D, MYRF, NFE2L3, NINJ2
NIPAL4, NKX6-2, NPC1, OLIG1, OLIG2, OLIG3, OMG, OPALIN, PDE8A, PEX5L, PLEKHH1, PLLP, PLP1, PNPLA2, POU3F1, PRKCZ, PTGDS, S1PR5, SEC14L5, SEMA4D, SGK2, SGK3, SLC25A19, SLC25A29, SLC25A38, SOX10, SOX8, SP7, ST18, TF, TMEM125, TMEM163, TMEM278, TMEM63A, TSPAN15, TYRO3, VLDLR, ZDHHC9

Category: Oligodendrocytes